B bronchiseptica and T retortaeformis coinfection (SBML model, repository KevinJChen/cellcollective) (part 2 of 2)

Publication: PMID 22253585

Co-infections alter the host immune response but how the systemic and local processes at the site of infection interact is still unclear. The majority of studies on co-infections concentrate on one of the infecting species, an immune function or group of cells and often focus on the initial phase of the infection. Here, we used a combination of experiments and mathematical modelling to investigate the network of immune responses against single and co-infections with the respiratory bacterium Bordetella bronchiseptica and the gastrointestinal helminth Trichostrongylus retortaeformis. Our goal was to identify representative mediators and functions that could capture the essence of the host immune response as a whole, and to assess how their relative contribution dynamically changed over time and between single and co-infected individuals. Network-based discrete dynamic models of single infections were built using current knowledge of bacterial and helminth immunology; the two single infection models were combined into a co-infection model that was then verified by our empirical findings. Simulations showed that a T helper cell mediated antibody and neutrophil response led to phagocytosis and clearance of B. bronchiseptica from the lungs. This was consistent in single and co-infection with no significant delay induced by the helminth. In contrast, T. retortaeformis intensity decreased faster when co-infected with the bacterium. Simulations suggested that the robust recruitment of neutrophils in the co-infection, added to the activation of IgG and eosinophil driven reduction of larvae, which also played an important role in single infection, contributed to this fast clearance. Perturbation analysis of the models, through the knockout of individual nodes (immune cells), identified the cells critical to parasite persistence and clearance both in single and co-infections. Our integrated approach captured the within-host immuno-dynamics of bacteria-helminth infection and identified key components that can be crucial for explaining individual variability between single and co-infections in natural populations.

- AD [cytosol]: level 1 if S_27 = 1 and (S_52 = 1 or S_9 = 1) and not (S_13 = 1 or S_49 = 1); otherwise 0
   inputs: MPI_Bacterium [cytosol] (inhibits), NE_TRetortaeformis [cytosol] (inhibits), IS [extracellular] (activates), IgG [cytosol] (activates), AD [cytosol] (activates)
   IS activates AD [1]. AD activates AD [1]. NE_TRetortaeformis negatively regulates AD [1]. MPI_Bacterium negatively regulates AD [1]. IgG negatively regulates AD [1].
- EL [cytosol]: level 1 if S_52 = 1 and not (S_12 = 1); otherwise 0
   inputs: IS [extracellular] (activates), EL2 [cytosol] (inhibits)
   IS activates EL [1,2]. EL2 negatively regulates EL [1].
- IL13 [cytosol]: level 1 if S_10 = 1 and S_52 = 1 or S_22 = 1 or S_12 = 1 or S_4 = 1; otherwise 0
   inputs: Th2I_Bacterium [cytosol] (activates), Th2I_TRetortaeformis [cytosol] (activates), IS [extracellular] (activates), EL2 [cytosol] (activates), EL [cytosol] (activates)
   IS in conjunction with EL positively regulate IL13 [1]. EL2 activates IL13 [1]. Th2I_TRetoraeformis activates IL13 [1,2,3,4,5,6,7,8]. Th2I_Bacterium activates IL13 [1,2,3,4,5,6,7,8].
- EL2 [cytosol]: level 1 if S_3 = 1 and S_46 = 1 or S_11 = 1 and S_46 = 1; otherwise 0
   inputs: IL5 [cytosol] (activates), IgE [cytosol] (activates), IL13 [cytosol] (activates)
   IL5 in conjunction with IgE activates El2 [1]. IL5 in conjunction with IL13 activates El2 [1].
- MPI_Bacterium [cytosol]: level 1 if S_35 = 1 and S_24 = 1 or S_18 = 1 and S_24 = 1; otherwise 0
   inputs: PIC [cytosol] (activates), IFNg_Bacterium [cytosol] (activates), Bb [cytosol] (activates)
   Bb in conjunction with PIC positively regulates MPI_Bacterium [1]. Bb in combination with IFNgI_Bacterium activates MPI_Bacterium [1].
- TNE [cytosol]: level 1 if S_49 = 1 or S_34 = 1; otherwise 0
   inputs: NE_Bacterium [cytosol] (activates), NE_TRetortaeformis [cytosol] (activates)
   NE_Bacterium positively regulates TNE [1]. NE_TRetortaeformis positively regulates TNE [1].
- Th1II_Bacterium [cytosol]: level 1 if S_31 = 1 and S_45 = 1 and S_5 = 1; otherwise 0
   inputs: T0 [cytosol] (activates), IL12II [cytosol] (activates), DCII_Bacterium [cytosol] (activates)
   DCII_Bacterium in conjunction with T0 and IL12II activate Th1II_Bacterium [1].
- IgG_Bacterium [cytosol]: level 1 if S_16 = 1 or S_36 = 1; otherwise 0
   inputs: BC_Bacterium [cytosol] (activates), IgG_Bacterium [cytosol] (activates)
   BC_Bacterium and IgG_Bacterium independently positively regulate IgG_Bacterium [1].
- DP [cytosol]: level 1 if S_34 = 1 and S_51 = 1; otherwise 0
   inputs: NE_Bacterium [cytosol] (activates), TTSSI [cytosol] (activates)
   NE_Bacterium positively regulates DP (DNE) [1]. TTSSI positively regulates DP (DNE) [1]
- PIC [cytosol]: level 1 if S_32 = 1 and not (S_40 = 1 or S_8 = 1) or S_2 = 1 and not (S_40 = 1 or S_8 = 1) or S_9 = 1 and not (S_40 = 1 or S_8 = 1) or S_33 = 1 and not (S_40 = 1 or S_8 = 1); otherwise 0
   inputs: IgA_TRetortaeformis [cytosol] (inhibits), IL10I [cytosol] (inhibits), AP [cytosol] (activates), EC_TRetortaeformis [cytosol] (activates), AD [cytosol] (activates), EC_Bacterium [cytosol] (activates)
   EC_Bacterium positively regulates PIC [1]. EC_TRetortaeformis positively regulates PIC [1]. AD positively regulates PIC [1]. AP positively regulates PIC [1]. IL10I negatively regulates PIC [1]. IgA_TRetortaeformis negatively regulates PIC [1].
- BC_TRetortaeformis [cytosol]: level 1 if S_19 = 1 or S_45 = 1; otherwise 0
   inputs: BC_TRetortaeformis [cytosol] (activates), T0 [cytosol] (activates)
   T0 positively regulates BC_TRetoraeformis [1]. BC_TRetortaeformis positively regulates BC_TRetoraeformis [1].
- Th2II_Bacterium [cytosol]: level 1 if S_31 = 1 and S_45 = 1 and not (S_5 = 1); otherwise 0
   inputs: T0 [cytosol] (activates), IL12II [cytosol] (inhibits), DCII_Bacterium [cytosol] (activates)
   DCII_Bacterium positively regulates Th2II_Bacterium [1]. T0 positively regulates Th2II_Bacterium [1]. IL2II negatively regulates Th2II_Bacterium [1].
- IL4I [cytosol]: level 1 if S_37 = 1; otherwise 0
   inputs: IL4II [cytosol] (activates)
   IL4II positively regulates IL4I [1].
- Th2I_Bacterium [cytosol]: level 1 if S_20 = 1; otherwise 0
   inputs: Th2II_Bacterium [cytosol] (activates)
   Th2II_Bacterium positively regulates Th2I_Bacterium [1].
- TrI_Bacterium [cytosol]: level 1 if S_47 = 1; otherwise 0
   inputs: TrII [cytosol] (activates)
   TrII positively regulates TrI_Bacterium [1].
- Bb [cytosol]: level 1 if S_24 = 1 and not (S_50 = 1); otherwise 0
   inputs: PH [cytosol] (inhibits), Bb [cytosol] (activates)
   Bb self regulates. PH negatively regulates Bb [1].
- DCI_Bacterium [cytosol]: level 1 if S_35 = 1 and S_24 = 1 or S_18 = 1 and S_24 = 1; otherwise 0
   inputs: PIC [cytosol] (activates), IFNg_Bacterium [cytosol] (activates), Bb [cytosol] (activates)
   Bb in conjunction with IFNg_Bacterium positively regulates DCI_Bacterium [1]. Bb in conjunction with PIC positively regulates DCI_Bacterium [1].
- IFNgII [cytosol]: level 1 if S_35 = 1 or S_38 = 1; otherwise 0
   inputs: IFNgI [cytosol] (activates), IFNg_Bacterium [cytosol] (activates)
   IFNgI positively regulates IFNgII [1]. IFNg_Bacterium positively regulates IFNgII [1].
- IgG [cytosol]: level 1 if S_19 = 1; otherwise 0
   inputs: BC_TRetortaeformis [cytosol] (activates)
   BC _TRetortaeformis positively regulates IgG [1].
- TEL [cytosol]: level 1 if S_10 = 1 or S_12 = 1; otherwise 0
   inputs: EL2 [cytosol] (activates), EL [cytosol] (activates)
   EL positively regulates TEL [1]. EL2 positively regulates TEL [1].
- IL10I_Bacterium [cytosol]: level 1 if S_13 = 1 or S_22 = 1 and S_51 = 1 or S_23 = 1; otherwise 0
   inputs: MPI_Bacterium [cytosol] (activates), TrI_Bacterium [cytosol] (activates), Th2I_Bacterium [cytosol] (activates), TTSSI [cytosol] (activates)
   MPI_Bacterium positively regulates IL10I_Bacterium [1]. TrI_Bacterium positively regulates IL10I_Bacterium [1]. Th2I_Bacterium and TTSSI act in conjunction to positively regulate IL10I_Bacterium [1].
- Cb [cytosol]: level 1 if S_24 = 1 and not (S_44 = 1) or S_53 = 1 and S_16 = 1; otherwise 0
   inputs: Bb [cytosol] (activates), IgG_Bacterium [cytosol] (activates), Oag [cytosol] (inhibits), AgAb_Bacterium [cytosol] (activates)
   AgAb_Bacterium in conjunction with IgG_Bacterium positively regulates Cb [1]. Bb positively regulates Cb [1]. Oag negatively regulates Cb in the presence of Bb [1].
- DCII_Bacterium [cytosol]: level 1 if S_25 = 1; otherwise 0
   inputs: DCI_Bacterium [cytosol] (activates)
   DCI_Bacterium positively regulates DCII_Bacterium [1].
- AP [cytosol]: level 1 if S_16 = 1 and S_13 = 1 and S_7 = 1 and S_30 = 1 and S_24 = 1 or S_53 = 1 and S_13 = 1 and S_7 = 1 and S_24 = 1; otherwise 0
   inputs: MPI_Bacterium [cytosol] (activates), Th1I_Bacterium [cytosol] (activates), Cb [cytosol] (activates), IgG_Bacterium [cytosol] (activates), Bb [cytosol] (activates), AgAb_Bacterium [cytosol] (activates)
   Bb, MPI_Bacterium, Th1I_Bacterium in conjunction with Cb and IgG_Bacterium positively regulate AP [1]. Bb, MPI_Bacterium, Th1I_Bacterium in conjunction with AgAb_Bacterium positively regulate AP [1].
- EC_Bacterium [cytosol]: level 1 if S_24 = 1; otherwise 0
   inputs: Bb [cytosol] (activates)
   Bb activates EC_Bacterium [1].
- NE_Bacterium [cytosol]: level 1 if S_18 = 1; otherwise 0
   inputs: PIC [cytosol] (activates)
   PIC activates NE_Bacterium [1].
- IFNg_Bacterium [cytosol]: level 1 if S_25 = 1 or S_7 = 1 and not (S_21 = 1 or S_29 = 1) or S_13 = 1; otherwise 0
   inputs: MPI_Bacterium [cytosol] (activates), IL4I [cytosol] (inhibits), Th1I_Bacterium [cytosol] (activates), DCI_Bacterium [cytosol] (activates), IL10I_Bacterium [cytosol] (inhibits)
   MPI_Bacterium activates IFNg_Bacterium [1]. DCI_Bacterium activates IFNg_Bacterium [1]. Th1I_Bacterium positively regulates IFNg_Bacterium [1]. IL10I_Bacterium negatively regulates IFNg_Bacterium and is dominant over Th1I_Bacterium [1]. IL4I negatively regulates IFNg_Bacterium [1].
- BC_Bacterium [cytosol]: level 1 if S_45 = 1 or S_36 = 1; otherwise 0
   inputs: BC_Bacterium [cytosol] (activates), T0 [cytosol] (activates)
   BC_Bacterium positively regulates itself [1]. T0 positively regulates BC_Bacterium [1].
- IL4II [cytosol]: level 1 if S_12 = 1 or S_31 = 1 and S_45 = 1 and not (S_5 = 1 or S_38 = 1) or S_1 = 1 and S_45 = 1 and not (S_5 = 1 or S_38 = 1) or S_20 = 1 and not (S_5 = 1 or S_38 = 1) or S_39 = 1 and not (S_5 = 1 or S_38 = 1); otherwise 0
   inputs: DCII_TRetortaeformis [cytosol] (activates), IFNgI [cytosol] (inhibits), Th2II_Bacterium [cytosol] (activates), Th2II_TRetortaeformis [cytosol] (activates), T0 [cytosol] (activates), IL12II [cytosol] (inhibits), EL2 [cytosol] (activates), DCII_Bacterium [cytosol] (activates)
   DCII_TRatearformis in conjunction with T0 positively regulate IL4II [1]. DCII_Bacterium in conjunction with T0 positively regulate IL4II [1]. Th2II_Bacterium activates IL4II [1]. Th2II_TRatearformis activates IL4II [1]. IL12II negatively regulates IL4II [1]. IFNgI inhibits IL4II [1]. EL2 negatively inhibits IL4II [1].
- IFNgI [cytosol]: level 1 if S_35 = 1 or S_41 = 1 or S_42 = 1; otherwise 0
   inputs: Th1I_TRetortaeformis [cytosol] (activates), IFNg_Bacterium [cytosol] (activates), DCI_TRetortaeformis [cytosol] (activates)
   DCI_TRetortaeformis positively regulates IFNgI [1]. Th1I_TRetortaeformis positively regulates IFNgI [1]. IFNg_Bacterium positively regulates IFNgI [1].
- Th2II_TRetortaeformis [cytosol]: level 1 if S_1 = 1 and S_45 = 1 and not (S_5 = 1); otherwise 0
   inputs: DCII_TRetortaeformis [cytosol] (activates), IL12II [cytosol] (inhibits), T0 [cytosol] (activates)
   DCII_TRetortaeformis and T0 in conjunction positively regulate Th2II_TRetortaeformis [1] IL12II negatively regulates Th2II_TRetortaeformis [1]
- IL10I [cytosol]: level 1 if S_4 = 1 or S_29 = 1; otherwise 0
   inputs: Th2I_TRetortaeformis [cytosol] (activates), IL10I_Bacterium [cytosol] (activates)
   Th2I_TRetortaeformis positively regulates Il10I [1]. IL10I_Bacterium positively regulates Il10I [1].
- DCI_TRetortaeformis [cytosol]: level 1 if S_18 = 1; otherwise 0
   inputs: PIC [cytosol] (activates)
   PIC positively regulates DCI_TRetortaeformis [1].
- Th1I_TRetortaeformis [cytosol]: level 1 if S_43 = 1; otherwise 0
   inputs: Th1II_TRetortaeformis [cytosol] (activates)
   Th1II_TRetortaeformis positively regulates Th1I_TRetortaeformis [1]
- Th1II_TRetortaeformis [cytosol]: level 1 if S_1 = 1 and S_45 = 1 and S_1 = 1 and S_5 = 1; otherwise 0
   inputs: DCII_TRetortaeformis [cytosol] (activates), T0 [cytosol] (activates), IL12II [cytosol] (activates)
   DCII_TRatearformis and IL12II and T0 in conjunction positively regulate Th1II_TRetortaeformis [1]
- Oag [cytosol]: level 1 if S_24 = 1; otherwise 0
   inputs: Bb [cytosol] (activates)
   Bb positively regulates Oag [1].
- T0 [cytosol]: level 1 if S_1 = 1 or S_31 = 1; otherwise 0
   inputs: DCII_TRetortaeformis [cytosol] (activates), DCII_Bacterium [cytosol] (activates)
   DCII_Bacterium positively regulates T0 [1]. DCII_TRatearformis positively regulates T0 [1].
- IL5 [cytosol]: level 1 if S_12 = 1 or S_39 = 1; otherwise 0
   inputs: Th2II_TRetortaeformis [cytosol] (activates), EL2 [cytosol] (activates)
   EL2 activates IL5 [1]. Th2II_TRetortaeformis activates IL5 [1,2,3,4,5,6,7,8]
- TrII [cytosol]: level 1 if S_31 = 1 and S_6 = 1 and S_45 = 1; otherwise 0
   inputs: TTSSII [cytosol] (activates), T0 [cytosol] (activates), DCII_Bacterium [cytosol] (activates)
   DCII_Bacterium in conjunction with T0 and TTSSII activate TrII [1].
- IgA_Bacterium [cytosol]: level 1 if S_48 = 1 and S_24 = 1 or S_36 = 1 and S_24 = 1; otherwise 0
   inputs: BC_Bacterium [cytosol] (activates), IgA_Bacterium [cytosol] (activates), Bb [cytosol] (activates)
   Bb in conjunction with either BC_Bacterium or IgA_Bacterium itself positively regulates IgA_Bacterium [1,2,3,4]
- NE_TRetortaeformis [cytosol]: level 1 if S_18 = 1 and S_9 = 1 or S_38 = 1 and not (S_21 = 1 or S_40 = 1); otherwise 0
   inputs: PIC [cytosol] (activates), IFNgI [cytosol] (activates), IL10I [cytosol] (inhibits), IL4I [cytosol] (inhibits), AD [cytosol] (activates)
   PIC and AD in conjunction positively regulate NE_TRetortaeformis [1]. IFNgl positively regulates NE_TRetortaeformis [1]. IL4I and IL10l both independently negatively regulate NE_TRetortaeformis [1].
- PH [cytosol]: level 1 if S_32 = 1 and S_24 = 1; otherwise 0
   inputs: AP [cytosol] (activates), Bb [cytosol] (activates)
   AP in conjunction with Bb activates PH [1].
- TTSSI [cytosol]: level 1 if S_24 = 1 and not (S_48 = 1 or S_16 = 1); otherwise 0
   inputs: IgA_Bacterium [cytosol] (inhibits), Bb [cytosol] (activates), IgG_Bacterium [cytosol] (inhibits)
   Bb activates TTSSI [1]. IgG_Bacterium inhibits TTSSI [1]. IgA_Bacterium inhibits TTSSI [1].
- AgAb_Bacterium [cytosol]: level 1 if S_48 = 1 and S_24 = 1 or S_16 = 1 and S_24 = 1; otherwise 0
   inputs: IgA_Bacterium [cytosol] (activates), IgG_Bacterium [cytosol] (activates), Bb [cytosol] (activates)
   Bb in conjunction with either IgA_Bacterium or IgG_Bacterium positively regulates AgAb_Bacterium [1].